Glucokinase (glk, PA3193)

Organism: Pseudomonas aeruginosa PAO1
Location: Cytoplasm
General function: Involved in glucokinase activity
Specific function: Not highly important in E.coli as glucose is transported into the cell by the PTS system already as glucose 6-phosphate

Pathways:
Amino sugar and nucleotide sugar metabolism (pae00520); Butirosin and neomycin biosynthesis (pae00524); Galactose metabolism (pae00052); Glycolysis / Gluconeogenesis (pae00010); Metabolic pathways (pae01100); Microbial metabolism in diverse environments (pae01120); Starch and sucrose metabolism (pae00500); Streptomycin biosynthesis (pae00521)

Gene Ontology:
Function: adenyl nucleotide binding; adenyl ribonucleotide binding; ATP binding; binding; catalytic activity; glucokinase activity; hexokinase activity; nucleoside binding; phosphotransferase activity, alcohol group as acceptor; purine nucleoside binding; transferase activity; transferase activity, transferring phosphorus-containing groups
Process: alcohol metabolic process; glucose catabolic process; glucose metabolic process; glycolysis; hexose metabolic process; metabolic process; monosaccharide metabolic process; small molecule metabolic process